Pathway or functional system: Type X secretion system
Organism: Bacteria and Archaea
Source: COG database 2024

Orthologous groups:
- ZliS: Type X secretion system component, combines lysozyme-like N-acetylmuramidase GH108 and peptidoglycan hydrolase domains (COG3926; category intracellular trafficking, secretion, and vesicular transport; PMID 16155206; PDB 2IKB)
- ChiW: Type X secretion system holin-like component ChiW (COG6077; category intracellular trafficking, secretion, and vesicular transport; PMID 25488919, 32885520)
- ChiX: Peptidoglycan hydrolase, includes type X secretion system  component ChiX (COG6078; category intracellular trafficking, secretion, and vesicular transport; PMID 25488919, 32885520; PDB 5OPZ)
- ChiY: Type X secretion system inner membrane spanin ChiY, DUF2570 family (COG6079; category intracellular trafficking, secretion, and vesicular transport; PMID 25488919, 32885520)
- ChiZ: Type X secretion system outer membrane spanin ChiZ, Rz/Rz1 lysis system gene LysC (COG6080; category intracellular trafficking, secretion, and vesicular transport; PMID 17900620, 25488919, 32885520)
- LydA: LydA family holin, phage or type X secretion system component (COG6081; category intracellular trafficking, secretion, and vesicular transport; PMID 32885520)
